imidazolone-5-propionate hydrolase HutI (hutI, PA5092)

Organism: Pseudomonas aeruginosa PAO1
Location: Cytoplasmic
General function: cellular amino acid metabolic process, histidine catabolic process to glutamate and formamide, histidine catabolic process
Specific function: fructose 1,6-bisphosphate 1-phosphatase activity, hydrolase activity, acting on carbon-nitrogen (but not peptide) bonds, hydrolase activity, acting on carbon-nitrogen (but not peptide) bonds, in cyclic amides, imidazolonepropionase activity

Reactions
4-imidazolone-5-propanoate + H 2O => N-formimino-L-glutamate
4-imidazolone-5-propanoate + H2O => N-formimino-L-glutamate

Gene Ontology
Component: cytoplasm
Function: fructose 1,6-bisphosphate 1-phosphatase activity; hydrolase activity, acting on carbon-nitrogen (but not peptide) bonds; hydrolase activity, acting on carbon-nitrogen (but not peptide) bonds, in cyclic amides; imidazolonepropionase activity
Process: cellular amino acid metabolic process; histidine catabolic process to glutamate and formamide; histidine catabolic process